Pathway figure: Bmi1 Loss in the Organ of Corti Results in p16ink4a Upregulation and Reduced Cell Proliferation of Otic Progenitors In Vitro
Paper: Bmi1 Loss in the Organ of Corti Results in p16ink4a Upregulation and Reduced Cell Proliferation of Otic Progenitors In Vitro. Mohamed Bassiouni, et al. PLoS One. 2016;11(10):e0164579. PMC5068820, Fig 7
Text mining of the figure suggests these Homo sapiens genes: CDK17, CDKL5, CDK16, CDK15, CDK14, CDK2, CDK12, E2F1, CDK6, CDK18, E2F7, CDK4, E2F2, E2F3, CDK3, CDK11A, CDK5, E2F6, E2F8, CDK20, CDKL4, CDKL3, CDK13, CDK19, E2F4, E2F5, CDKL1, CDK8, CDKN2A, CDK10, CDK11B, CDKL2, CDK1, CDK7, CDK9, BMI1

Caption: Bmi1 represses p16ink4a, which in turn inhibits cyclin-dependent kinases 4/6 (CDK4/6) from binding to cyclin D. CDK4/6-cyclin D complexes are required for the phosphorylation of the retinoblastoma (Rb) family of proteins. In the absence of CDK4/6-cyclin D complexes, Rb remain in their inactive hypophosphorylated form. After phosphorylation, Rb release the elongation factor 2 (E2F) group of transcription factors. E2F activate the transcription of various genes that are required for progression from the G1-phase of the cell cycle, through the restriction point and into the S-phase. After passing the restriction point, the cell becomes committed to the cell cycle even in the absence of external proliferation stimuli. Figure adapted from [].
